Pathway figure: ncRNAs promote PCa metastasis through the PAM signaling pathway
Paper: Exploring the roles of ncRNAs in prostate cancer via the PI3K/AKT/mTOR signaling pathway. Rongwang Guo, et al. Front Immunol. 2025;16(NA). PMC11959002, F2
Automatic matches of the figure's words to Homo sapiens gene names (unchecked): MIR4435-2HG, LINC01088, CUL4B, CDC6, MIR4534, MIR1322, CCL20, DANCR, SNHG3, PCDH9, LINC00963, MIR1827, PTEN, RHPN1-AS1, EGFR, SNHG25, EZH2, CASC2, PAM

Caption: ncRNAs promote PCa metastasis through the PAM signaling pathway. This figure illustrates that ncRNAs associated with the PAM signaling pathway promote PCa metastasis through regulating invasion, migration, and EMT. Blue represents the role of suppressing the PAM signaling pathway. Red represents roles that facilitate the PAM signaling pathway. Cyan color represents association with invasion and migration and purple color represents association with EMT
